Pathway: UMP biosynthesis via de novo pathway
Organism: Methanococcus maripaludis (strain C5 / ATCC BAA-1333)

Class: Pyrimidine metabolism

Sub-pathway: (S)-dihydroorotate from bicarbonate
Step 1 of 3: Carbamoyl phosphate synthase small chain, gene carA (MmarC5_1820), UniProt A4G0Y3, EC 6.3.5.5
  hydrogencarbonate + L-glutamine + 2 ATP + H2O = carbamoyl phosphate + L-glutamate + 2 ADP + phosphate + 2 H(+) [RHEA:18633]
  L-glutamine + H2O = L-glutamate + NH4(+) [RHEA:15889]
  Evidence for the pathway: by sequence model
Step 2 of 3: Aspartate carbamoyltransferase catalytic subunit, gene pyrB (MmarC5_1750), UniProt A4G0R3, EC 2.1.3.2
  carbamoyl phosphate + L-aspartate = N-carbamoyl-L-aspartate + phosphate + H(+) [RHEA:20013]
  Function: Catalyzes the condensation of carbamoyl phosphate and aspartate to form carbamoyl aspartate and inorganic phosphate, the committed step in the de novo pyrimidine nucleotide biosynthesis pathway.
  Evidence for the pathway: by sequence model
